Pathway figure: The type I diabetes mellitus pathway in which HLA-A, HLA-B, HLA-C, HLA-DPB1 and GAD1 are involved
Paper: Genomic expression profiling and bioinformatics analysis of pancreatic cancer. DONG-YAN HAN, et al. Mol Med Rep. 2015 Sep;12(3):4133-4140. PMC4526101, F3
Possible Homo sapiens genes, matched automatically to the figure's text: INS, CD28, CD80, CPE, CD4, IL2, IFNG, FAS, PRF1

Caption: Schematic of the type I diabetes mellitus pathway in which HLA-A, HLA-B, HLA-C, HLA-DPB1 and GAD1 are involved.
